SAP18: innate immunity interactions
Curated in InnateDB. Organism: Homo sapiens.

BMI1 interacts with SAP18 (physical association). coimmunoprecipitation, epithelial cell, prostate gland, PMID 24457600; affinity chromatography technology, PMID 24457600
RNF2 interacts with SAP18 (physical association). coimmunoprecipitation, epithelial cell, prostate gland, PMID 24457600; affinity chromatography technology, PMID 24457600
SAP18 interacts with CDK2 (physical association). coimmunoprecipitation, embryonic stem cell line, PMID 21319273; affinity chromatography technology, PMID 21319273
SUZ12 interacts with SAP18 (physical association). anti bait coimmunoprecipitation, epithelial cell, prostate gland, PMID 24457600; affinity chromatography technology, PMID 24457600